EC 1.5.3.2: N-methyl-L-amino-acid oxidase (BRENDA)
Reaction: an N-methyl-L-amino acid + H2O + O2 = an L-amino acid + formaldehyde + H2O2
Class: Oxidoreductases > Acting on the CH-NH group of donors > With oxygen as acceptor
Synonyms: demethylase, N-methylamino acid oxidase, oxidase, N-methylamino acid

Protein in Oryctolagus cuniculus: studied in [Moritani 1954]
Reaction and mechanism in Oryctolagus cuniculus: an N-methyl-L-amino acid + H2O + O2 = an L-amino acid + formaldehyde + H2O2 (reaction mechanism) [Moritani 1954]
Substrates and products in Oryctolagus cuniculus: alpha-N-methyl-L-histidine + O2 + H2O -> L-histidine + formaldehyde + H2O2 [Moritani 1954]; alpha-N-methyl-L-tryptophan + O2 + H2O -> L-tryptophan + formaldehyde + H2O2 (alpha-N-methyl-L-tryptophan is identical with L-abrine) [Moritani 1954]; more substrates, not with: N-dimethyl-L-amino acid, N-methyl-D-amino acid, L-amino acid, D-amino acid [Moritani 1954]; N-methyl-L-amino acid + O2 + H2O -> L-amino acid + formaldehyde + H2O2 (enzyme requires the presence of a free alpha-carboxyl group in the substrate molecule, substrates with aromatic or heterocyclic substituents are more readily oxidized, followed by aliphatic N-methylamino acids with long side chain, more slowly activity towards N-methyl derivatives of beta-hydroxy-amino acids and of basic and acidic amino acids with exception of histidin, very slow demethylation of phenylsarcosine) [Moritani 1954]; N-methyl-L-norleucine + O2 + H2O -> L-norleucine + formaldehyde + H2O2 [Moritani 1954]; N-methyl-L-phenylalanine + O2 + H2O -> L-phenylalanine + formaldehyde + H2O2 [Moritani 1954]; N-methyl-L-tyrosine + O2 + H2O -> L-tyrosine + formaldehyde + H2O2 (N-methyl-DL-tyrosine is identical with surinamine) [Moritani 1954]; N-methyldihydroxyphenyl-DL-alanine + O2 + H2O -> formaldehyde + dihydroxyphenyl-DL-alanine + H2O2 [Moritani 1954]; N-methylvanillyl-L-alanine + O2 + H2O -> ? [Moritani 1954]
Cofactors in Oryctolagus cuniculus: FAD (as prosthetic group) [Moritani 1954]
Inhibitors (-) in Oryctolagus cuniculus: not inhibited by 0.01 M benzoate, 0.01 M quinine HCl, 0.01 M atabrine, 0.01 M KCN [Moritani 1954]
KM in Oryctolagus cuniculus: 0.262 mM for alpha-N-methyl-L-tryptophan [Moritani 1954]
Source tissue in Oryctolagus cuniculus: kidney [Moritani 1954]
pH optimum in Oryctolagus cuniculus: 7.2 (assay at) [Moritani 1954]

References:
[Moritani 1954] Moritani, M.; Tung, T.C.; Fujii, S.; Mito, H.; Izumiya, N.; Kenmochi, K.; Hirohata, R. Specificity of rabbit kidney demethylase (1954), J. Biol. Chem., 209, 485-492.